# mmu-miR-433-5p

Organism: Mus musculus
Source: miRTarBase
Content: experimentally tested microRNA to target interactions; genes are those of the organism named

Weak evidence from  brain, PMID 15854907 (1):
- Rtl1 (retrotransposon Gaglike 1)
